Drug: Bortezomib (JAN/USAN/INN)
KEGG drug D03150
Also called: Velcade (TN)

[Properties]
  Formula: C19H25BN4O4
  Exact mass: 384.1969
  Mol weight: 384.24

[Efficacy]
  Antineoplastic, Proteasome inhibitor

[Diseases]
  Multiple myeloma
  Mantle cell lymphoma

[Targets]
  PSMB5

[Pathways of the targets]
  Proteasome (hsa03050)

[Class]
  Antineoplastic
  DG03134  Proteasome inhibitor

[Classification]
  Anatomical Therapeutic Chemical (ATC) classification > L ANTINEOPLASTIC AND IMMUNOMODULATING AGENTS > L01 ANTINEOPLASTIC AGENTS > L01X OTHER ANTINEOPLASTIC AGENTS > L01XG Proteasome inhibitors > L01XG01 Bortezomib
  USP drug classification > Antineoplastics > Molecular Target Inhibitors > Bortezomib
  Therapeutic category of drugs in Japan > 4  Agents affecting cellular function > 42  Antineoplastics > 429  Miscellaneous > 4291  Other Antitumors
  Drug groups > Antineoplastic > DG03134  Proteasome inhibitor > DG03219  Bortezomib
  Target-based classification of drugs > Enzymes > Hydrolases (EC3) > Threonine peptidases > PSMB5
  New drug approvals in the USA [br08319.html] > New molecular entities and new therapeutic biological products
  New drug approvals in Europe [br08329.html] > European public assessment reports (EPAR) authorised medicine
  New drug approvals in Japan [br08318.html] > Drugs with new active ingredients
  New drug approvals in the USA, Europe and Japan [br08328.html] > Approval dates by FDA, EMA and PMDA

[Comment]
  Therapeutic category: 4291
  ATC code: L01XG01
  Chemical structure group: DG03219
  Product (DG03219): D03150<JP/US> D12311<JP/US>

[Cross-references]
  CAS: 179324-69-7
  PubChem: 17397304
  ChEBI: 52717
  PDB-CCD: BO2[PDBj]
  NIKKAJI: J1.921.292K
